Gabexate
Rattus norvegicus, Comparative Toxicogenomics Database, MeSH D016670

Interactions in context:
- Gabexate inhibits the reaction [Carbon Tetrachloride results in increased expression of IL1B protein] (PMID 15830285)
- Gabexate inhibits the reaction [Carbon Tetrachloride results in increased expression of TNF protein] (PMID 15830285)
